Source: MiMeDB, the Microbial Metabolites Database

Reactions (main precursor => main product)
UDP-4-Deoxy-4-formamido-beta-L-arabinose => Uridine 5'-diphosphate; enzyme: Undecaprenyl-phosphate 4-deoxy-4-formamido-L-arabinose transferase; found in 1 microbe, among them Escherichia coli; source PathBank

Reaction type: Transfer of 4-deoxy-4-formamido-L-arabinose from UDP to undecaprenyl phosphate